Tolerogenic plasmacytoid DC
Tolerogenic plasmacytoid DC. Benjamin M. Matta, et al. Eur J Immunol. ;40(10):2667-2676. PMC3974856, Figure 2

(A) pDC are recruited into the tumor microenvironment via multiple receptor-ligand interactions. Interaction of stromal cell-derived factor (SDF)-1/CCL12 with CXCR4 on pDC can upregulate very late Ag (VLA)-5 for transendothelial migration via VCAM-1 and can protect pDC from IL-10-induced apoptosis []. CCL20 binding to CCR6 on pDC can recruit pDC to the tumor site []. Factors produced within the tumor microenvironment can modulate IFNα production via TLR9 stimulation. pDC cultured with tumor cells can induce IL-10 production by CD4+ T cells and CD8+ Treg [, ]. (B) CD19+ pDC in tumor-draining LN (TDLN) produce high levels of IDO which can activate mature Treg via activation of the general control non-depressive kinase 2 (GCN2) pathway of protein synthesis inhibition []. Activated Treg can then activate other DC, leading to upregulation of PD-L1 which suppresses anti-tumor T cell responses. pDC-produced IDO and activated Treg can also convert naïve T cells into new Treg. IDO acts in an autocrine manner to suppress pDC production of IL-6, which prevents the conversion of Treg into IL-17-producing Th17 pro-inflammatory cells []. IDO also downregulates IFNα production by pDC [].

Automatic matches of the figure's words to Homo sapiens gene names (unchecked): VCAM1, CXCR4, PDC, TLR9, CCR6, CD4
